Reaction: 1-hexadecanoyl-2-tetradecanoyl-sn-glycerol-3-phosphate (MNXM1093524) + CoA (MNXM727276) = tetradecanoyl-CoA (MNXM1104283) + 1-hexadecanoyl-sn-glycero-3-phosphate (MNXM732965)
Not balanced or not checked.
Compounds:
- 1-hexadecanoyl-2-tetradecanoyl-sn-glycerol-3-phosphate (MNXM1093524; biggM:pa160140)
- CoA (MNXM727276; chebi:57287), C21H32N7O16P3S, charge -4, SMILES CC(C)(COP(=O)([O-])OP(=O)([O-])OC[C@H]1O[C@@H](N2C=NC3=C2N=CN=C3N)[C@H](O)[C@@H]1OP(=O)([O-])[O-])[C@@H](O)C(=O)NCCC(=O)NCCS
- tetradecanoyl-CoA (MNXM1104283; chebi:57385), C35H58N7O17P3S, charge -4, SMILES CCCCCCCCCCCCCC(=O)SCCNC(=O)CCNC(=O)[C@H](O)C(C)(C)COP(=O)([O-])OP(=O)([O-])OC[C@H]1O[C@@H](N2C=NC3=C2N=CN=C3N)[C@H](O)[C@@H]1OP(=O)([O-])[O-]
- 1-hexadecanoyl-sn-glycero-3-phosphate (MNXM732965; chebi:57518), C19H37O7P, charge -2, SMILES CCCCCCCCCCCCCCCC(=O)OC[C@@H](O)COP(=O)([O-])[O-]

The same reaction in each source database:
- BiGG: Coenzyme A + 1-hexadecanoyl-2-tetradecanoyl-sn-glycerol-3-phosphate = 1-hexadecanoyl-sn-glycerol 3-phosphate + Tetradecanoyl-CoA (n-C14:0CoA)

Names: 1-Hexadecanoyl-sn-glycerol-3-phosphate O-acyltransferase (C14:0) (CoA Substrate)

Source identifiers: BiGG AGPATCOA_PALM_MYRS_c
MetaNetX MNXR154496
